MNXR106189: Resistance-Nodulation-Cell Division (RND)

Reaction: hydrogencarbonate [side 1] + prostaglandin F1alpha [side 2] + S-glutathionyl-ethacrynic-acid [side 1] = hydrogencarbonate [side 2] + prostaglandin F1alpha [side 1] + S-glutathionyl-ethacrynic-acid [side 2]
Mass and charge balanced. Transport between compartments.
EC numbers: 2.A.60.1.5

The same reaction in each source database:
- BiGG r2292 (Resistance-Nodulation-Cell Division (RND)): Bicarbonate [extracellular] + S-glutathionyl-ethacrynic-acid [extracellular] + Prostaglandin-f1alpha [cytosol] = Bicarbonate [cytosol] + S-glutathionyl-ethacrynic-acid [cytosol] + Prostaglandin-f1alpha [extracellular]
